Organism: Escherichia coli K-12 MG1655
EC: 3.4.11.23
Location: Cytoplasm
General function: Involved in aminopeptidase activity
Specific function: Probably plays an important role in intracellular peptide degradation

Reactions:
R-S-Cysteinylglycine + Water <=> S-Substituted L-cysteine + Glycine

Metabolites:
Cysteinylglycine; Glycine; L-Cysteine; L-Proline; L-Prolinylglycine; Water

Gene Ontology:
Component: cell part; cytoplasm; intracellular; intracellular part
Function: aminopeptidase activity; binding; catalytic activity; cation binding; exopeptidase activity; hydrolase activity; ion binding; manganese ion binding; metal ion binding; metalloexopeptidase activity; metallopeptidase activity; peptidase activity; peptidase activity, acting on L-amino acid peptides; transition metal ion binding
Process: macromolecule metabolic process; metabolic process; protein metabolic process; proteolysis

References:
PMID 9278503, PMID 16738553, PMID 8300516, PMID 9205837

Protein: Peptidase B (pepB, b2523, UniProt P37095); also called Aminopeptidase B